Ligand: sema3e
Organism: Danio rerio

Receptors in cell-cell communication lists:
1. plxnd1: listed by CellChatDB, ConnectomeDB2025; SEMA3 signalling; secreted signaling; inferred from the human pair; PMID 22325954, 15550623, 20664171
2. plxnb3: listed by ConnectomeDB2025; PMID 38628398